Possible Homo sapiens genes, matched automatically to the figure's text: PRL

Caption: Schematics of nicotine degradation-related genes and metabolic pathways. (a) Genetic organization of gene clusters for modules Nic1, Spm, and Nic2 and for the nicotinic acid degradation pathway in the JY-Q genome. (b) Comparative scheme for pyridine, VPP, and pyrrolidine pathways found in representative strains capable of nicotine degradation. Highlighted is the pyrrolidine pathway of nicotine metabolism in JY-Q, which comprises three functional modules (Nic1, Spm, and Nic2, in red, blue, and gray shading, respectively) and the nicotinic acid degradation pathway (shaded in green). Nic1, nicotine to 3-succinoyl-pyridine (SP); Spm, SP to 6-hydroxy-3-succinoyl-pyridine (HSP); Nic2, HSP to 2,5-dihydroxypyridine (2,5-DHP) and finally to succinic acid and fumaric acid. For nicotinic acid degradation, nicotinic acid (NA) is transformed into 6-hydroxynicotinic acid (6-HNA) by NicAB.
Paper: Additional Role of Nicotinic Acid Hydroxylase for the Transformation of 3-Succinoyl-Pyridine by Pseudomonas sp. Strain JY-Q. Jun Li, et al. Appl Environ Microbiol. 2021 Mar;87(6):e02740-20. PMC8105005, F1
Pathway figure: Additional Role of Nicotinic Acid Hydroxylase for the Transformation of 3-Succinoyl-Pyridine by Pseudomonas sp. Strain JY-Q
